Possible Homo sapiens genes, matched automatically to the figure's text: COP1, IL4, TGFB1, IL10, TGFB3, GDNF, TGFB2

Caption: Cop-1 induced T cell-mediated neuroprotection in a PD model. In MPTP-intoxicated mice, regulatory T cells infiltrate the inflamed nigrostriatal pathway where they encounter cross-reactive self-antigens (myelin basic protein) presented in the context of MHC by resident microglial cells. Activated T cells secrete anti-inflammatory cytokines such as IL-4, IL-10, and TGF-β that suppress toxic microglial activities. Neurotrophin expression may occur directly from T cells or T cell derived IL-4 and IL-10 may induce neurotrophin production in neighboring glia. These activities lead to neuroprotection indirectly by suppression of microglial responses and directly through the local delivery of neurotrophins.
Paper: Neuroinflammation, Oxidative Stress and the Pathogenesis of Parkinson's Disease. R. Lee Mosley, et al. Clin Neurosci Res. ;6(5):261-281. PMC1831679, Figure 4
Pathway figure: Cop-1 induced T cell-mediated neuroprotection in a PD model
